ENO2: innate immunity interactions
Curated in InnateDB. Organism: Homo sapiens.

- ENO2 interacts with IL17B (physical association). two hybrid, PMID 16169070
- ENO2 interacts with IL7R (physical association). anti bait coimmunoprecipitation, CD4-positive helper T cell, PMID 20167604